# Phosphoheptose isomerase (gene GMHA, UniProt Q9ZKZ1, HMDBP14203); also called Sedoheptulose 7-phosphate isomerase

Organism: Helicobacter pylori J99
EC: 5.3.1.28
Specific function: Catalyzes the isomerization of sedoheptulose 7-phosphate in D-glycero-D-manno-heptose 7-phosphate.
Domains: SIS_2 (PF13580)

## Pathways
D-glycero-D-manno-heptose 7-phosphate biosynthesis; Lipopolysaccharide biosynthesis (map00540); LPS core biosynthesis

## Associated metabolites
Sedoheptulose 7-phosphate

## Gene Ontology
Biological process: lipopolysaccharide core region biosynthetic process; D-glycero-D-manno-heptose 7-phosphate biosynthetic process
Cellular component: cytoplasm
Molecular function: zinc ion binding; carbohydrate derivative binding; D-sedoheptulose 7-phosphate isomerase activity

## References
PMID 9923682, PMID 12101286